Reaction: CO2 (MNXM13) + (E)-6-(methylsulfanyl)hexanal oxime (MNXM3517) + H2O (WATER) = H(+) (MNXM1) + N,N-dihydroxy-L-trihomomethionine (MNXM736693)
Mass and charge balanced.
Compounds:
- CO2 (MNXM13; chebi:16526), CO2, charge 0, SMILES O=C=O
- (E)-6-(methylsulfanyl)hexanal oxime (MNXM3517; chebi:134681), C7H15NOS, charge 0, SMILES CSCCCCC/C=N/O
- H2O (WATER; mnx:WATER), H2O, charge 0, SMILES [H]O[H]
- H(+) (MNXM1; mnx:PROTON), H, charge 1, SMILES [H+]
- N,N-dihydroxy-L-trihomomethionine (MNXM736693; chebi:134667), C8H16NO4S, charge -1, SMILES CSCCCCC[C@@H](C(=O)[O-])N(O)O

The same reaction in each source database:
- MetaCyc: N, N-dihydroxytrihomomethionine + H+ = (E)-6-(methylsulfanyl)hexanal oxime + H2O + CO2
- Rhea: N,N-dihydroxy-L-trihomomethionine + H(+) = (E)-6-(methylsulfanyl)hexanal oxime + CO2 + H2O
- ModelSEED: H+ + N, N-dihydroxytrihomomethionine = H2O + CO2 + 6-Methylthiohexanaldoxime

Names: RXN-13023.c
EC numbers: 1.14.13.-
Source identifiers: MetaCyc RXN-13023, Rhea 25719, ModelSEED rxn23324
MetaNetX MNXR117864
